Organism: Legionella pneumophila subsp. pneumophila (strain Philadelphia 1 / ATCC 33152 / DSM 7513)

Sub-pathway: heme O from protoheme
Step 1 of 1: Protoheme IX farnesyltransferase, gene cyoE (lpg0412), UniProt Q5ZYG0, EC 2.5.1.141
  heme b + (2E,6E)-farnesyl diphosphate + H2O = Fe(II)-heme o + diphosphate [RHEA:28070]
  Location: Cell inner membrane; Multi-pass membrane protein
  Function: Converts heme B (protoheme IX) to heme O by substitution of the vinyl group on carbon 2 of heme B porphyrin ring with a hydroxyethyl farnesyl side group.
  Evidence for the pathway: by sequence model

Pathway: heme O biosynthesis (porphyrin-containing compound metabolism) in Legionella pneumophila subsp. pneumophila (strain Philadelphia 1 / ATCC 33152 / DSM 7513).
